SNRPC
Organism: Homo sapiens
Identifier: P09234
Protein name: U1 small nuclear ribonucleoprotein C

Regulation collected from pathway and interaction resources:
1. Signalling regulators without a cited paper, each activates SNRPC: SRSF2, U2AF1, U2AF2 [Wang]
2. AR (Androgen receptor) regulates transcription of SNRPC [HTRIdb; PMID 20610535]
3. Binding partners, no direction known: AKAP8L [HINT, HuRI, IntAct; PMID 35271311, 32296183]; BAG4 [HINT, HuRI; PMID 34133714]; BCAS2 [HINT, HuRI, IntAct; PMID 35271311, 32296183]; EXOSC8 [HINT, HuRI; PMID 34133714]; GIGYF2 [DOMINO, HINT, SPIKE; PMID 16120600, 33961781]; HNRNPDL [HINT, HuRI, IntAct; PMID 35271311, 32296183]; RBPMS [HINT, HuRI; PMID 34133714]; SNRNP70 [BioGRID, HINT, HPRD, Wang; PMID 9826776, 25555158, 30975767, 33961781, 35271311, 38196034]; SNRPA [HINT, Wang; PMID 33961781, 35271311]; SNRPB [HINT, Wang; PMID 19325628, 25555158, 30975767, 33961781, 35271311, 38196034]; SNRPD1 [HINT, Wang; PMID 33961781, 35271311]; SNRPD2 [HINT, Wang; PMID 33961781, 35271311]; SNRPD3 [HINT, Wang; PMID 19325628, 25555158, 30975767, 33961781, 35271311, 38196034]; SNRPE [HINT, Wang; PMID 33961781, 35271311]; SNRPG [HINT, Wang; PMID 25555158, 30975767, 33961781, 38196034]; TLE5 [HuRI, InnateDB; PMID 25416956]

Intercellular roles and location: intracellular